Coenzyme A biosynthesis in Borreliella afzelii (strain PKo) (Borrelia afzelii)

Class: Cofactor biosynthesis

Sub-pathway: CoA from (R)-pantothenate
Step 1 of 5: Type III pantothenate kinase, gene coaX (BAPKO_0553), UniProt Q0SMY2, EC 2.7.1.33
  (R)-pantothenate + ATP = (R)-4'-phosphopantothenate + ADP + H(+) [RHEA:16373]
  Cofactors: NH4(+), K(+)
  Location: Cytoplasm
  Function: Catalyzes the phosphorylation of pantothenate (Pan), the first step in CoA biosynthesis.
  Evidence for the pathway: by sequence model
Step 4 of 5: Phosphopantetheine adenylyltransferase, gene coaD (BAPKO_0745), UniProt Q0SMF3, EC 2.7.7.3
  (R)-4'-phosphopantetheine + ATP + H(+) = 3'-dephospho-CoA + diphosphate [RHEA:19801]
  Cofactors: Mg(2+)
  Location: Cytoplasm
  Evidence for the pathway: by sequence model
